ER Sec61 translocon

Organism: Plasmodium falciparum 3D7
Source: Malaria Parasite Metabolic Pathways (MPMP)

Category: Genetic Information Processing > Translation

Proteins in the map:
- Ost: PF3D7_0107700 (dolichyl-diphosphooligosaccharide--protein glycosyltransferase subunit ost3/ost6, putative); PF3D7_0726800 (dolichyl-diphosphooligosaccharide--protein glycosyltransferase subunit ost2, putative); PF3D7_1243200 (dolichyl-diphosphooligosaccharide--protein glycosyltransferase subunit ost5, putative); PF3D7_1233050 (dolichyl-diphosphooligosaccharide--protein glycosyltransferase subunit OST4, putative)
- Ost (EC 2.4.99.18): PF3D7_0311600 (dolichyl-diphosphooligosaccharide--protein glycosyltransferase subunit ost1, putative); PF3D7_1116600 (dolichyl-diphosphooligosaccharide--protein glycosyltransferase subunit STT3, putative)
- Ost (EC 2.4.1.119): PF3D7_0919600 (dolichyl-diphosphooligosaccharide--protein glycosyltransferase subunit wbp1, putative)
- Sec61: PF3D7_0210000 (secretory complex protein 61 gamma subunit); PF3D7_0821800 (protein transport protein SEC61 subunit beta); PF3D7_1346100 (protein transport protein SEC61 subunit alpha)
- SEC62: PF3D7_1438100 (secretory complex protein 62)
- SEC63: PF3D7_1318800 (translocation protein SEC63)
- Sec66: PF3D7_0204200 (Translocation protein Sec66)
- Tram (EC 2.3.1.24): PF3D7_1403700 (translocation associated membrane protein, putative)
- Trap: PF3D7_0616500 (TRAP-like protein); PF3D7_1335900 (sporozoite surface protein 2 thrombospondin-related anonymous protein); PF3D7_1442600 (sporozoite-specific transmembrane protein S6 TRAP-like protein)
